Amiloride
Mytilus galloprovincialis, Comparative Toxicogenomics Database, MeSH D000584

Interactions in context:
- Amiloride inhibits the reaction [Cadmium results in increased activity of PKM protein] (PMID 15073199)
